pyruvate decarboxylation to acetyl CoA I

Organism: Homo sapiens
Source: HumanCyc (gene list; steps from MetaCyc)

Steps:
1. coenzyme A + a [pyruvate dehydrogenase E2 protein] N6-S-acetyldihydrolipoyl-L-lysine => acetyl-CoA + a [pyruvate dehydrogenase E2 protein] N6-dihydrolipoyl-L-lysine (EC 2.3.1.12; RXN0-1133)
   enzyme: dihydrolipoyllysine-residue acetyltransferase, encoded by DLAT; cofactors: (R)-lipoate; located in mitochondrion
   follows step 3
2. a [pyruvate dehydrogenase E2 protein] N6-dihydrolipoyl-L-lysine + NAD+ => a [pyruvate dehydrogenase E2 protein] N6-lipoyl-L-lysine + NADH + H+ (EC 1.8.1.4; RXN0-1132)
   enzyme: dihydrolipoyl dehydrogenase, encoded by DLD; located in mitochondrial lumen
3. pyruvate + a [pyruvate dehydrogenase E2 protein] N6-lipoyl-L-lysine + H+ => a [pyruvate dehydrogenase E2 protein] N6-S-acetyldihydrolipoyl-L-lysine + CO2 (EC 1.2.4.1; RXN0-1134)
   enzyme: pyruvate dehydrogenase, encoded by PDHB + PDHA1; located in mitochondrion

Genes (5): DLAT, DLD, PDHB, PDHA1, PDHX

Identifier: PYRUVDEHYD-PWY
Synonyms: pyruvate dehydrogenase complex; acetyl-CoA biosynthesis I (pyruvate dehydrogenase complex); pyruvic acid decarboxylation to acetyl CoA; pyruvate dehydrogenase system
Pathway class: Acetyl-CoA Biosynthesis; Carboxylic Acid Degradation
Part of: superpathway of cytosolic glycolysis (plants), pyruvate dehydrogenase and TCA cycle
Linked pathways: pyruvate -> Glycolysis; acetyl-CoA -> TCA cycle
Expected taxonomic range: Archaea; Eukaryota; Bacteria
Key reactions: pyruvate dehydrogenase
References: PMID 9655933, 12795594, 8948633, 3141576, 12411477, 9439886, 12631264, 11752427

Summary (from the reference record of this pathway):
General Background

2-oxo acid dehydrogenase complexes convert 2-oxo acids to the corresponding acyl-CoA derivatives and produce NADH and CO2 in an irreversible reaction. Five members of this family are known at present, including the pyruvate dehydrogenase complex (PDHC - this pathway), the 2-oxoglutarate dehydrogenase complex (OGDHC), the branched-chain α-keto acid dehydrogenase complex (BCDHC), the glycine cleavage complex (GDHC), and the acetoin dehydrogenase complex (ADHC). They all function at strategic points in (usually aerobic) catabolic pathways and are subject to stringent control [PMID 9655933].

With the exception of GDHC, the 2-oxo acid dehydrogenase complexes share a common structure. They consist of three main components, namely a 2-oxo acid dehydrogenase (E1), a dihydrolipoamide acyltransferase (E2), and dihydrolipoamide dehydrogenase (E3). In Gram-positive bacteria and mitochondria, the E1 component is a heterodimer composed of two subunits, while in Gram-negative bacteria it is made of a single type of subunit.

In all cases described so far, many copies of each subunit assemble to form the full complex. For example, the Escherichia coli K-12 pyruvate dehydrogenase comprises 24, 24, and 12 units of the E1, E2, and E3 components, respectively. The core of the complex is made of either 24 (Gram-negative bacteria) or 60 (mitochondria) E2 units, which contain the lipoyl active site in the form of lipoyllysine, as well as binding sites for the other two subunits. E1, which contains a thiamin diphosphate cofactor, catalyzes the binding of the 2-oxo acid to the lipoyl group of E2, which then transfers an acyl group (the nature of the acyl group depends on the particular enzyme) to coenzyme A, forming an acyl-CoA. During this transfer, the lipoyl group is reduced to dihydrolipoyl. E3 then transfers the protons to NAD, forming NADH and restoring the dihydrolipoyllysine group back to lipoyllysine.

Cryoelectron microscopy of PDHC from Geobacillus stearothermophilus [PMID 12411477] and ox kidney [PMID 11752427] has revealed that the E2 inner core is surrounded by an outer shell of E1 and E3 components, with the lipoyl domains confined to the annular space between them where they must make successive journeys between the three types of active sites (E1-E3), which are physically far apart [PMID 12795594].

About This Pathway

In the pathway illustrated here, pyruvate is converted to acetyl-CoA and CO2, a key reaction of central metabolism, which links the substrate-level phosphorylation pathway glycolysis (which ends with the generation of pyruvate) to the TCA cycle I (prokaryotic), which accepts the input of acetyl-CoA.

The pyruvate dehydrogenase, which in Escherichia coli consists of 24 E1 subunits, 24 E2 subunits, and 12 E3 subunits, catalyzes three reactions that constitute a cycle. The three reactions can be summarized by the reaction

pyruvate + coenzyme A + NAD+ ↔ acetyl-CoA + CO2 + NADH.

During aerobic growth of Escherichia coli the cycle is an essential source of acetyl-CoA to feed the TCA cycle I (prokaryotic) and thereby to satisfy the cellular requirements for the precursor metabolites it forms. Mutant strains defective in the complex require an exogenous source of acetate during aerobic growth, but not under anaerobic conditions,since during anaerobic growth pyruvate formate lyase generates acetyl-CoA from pyruvate. Mutant strains lacking pyruvate formate lyase have the reverse phenotype [ECOSAL].

In some strains of Mycoplasma pneumoniae the multienzyme complex reaction is part of an alternate path from phosphoenolpyruvate to oxaloacetate [PMID 8948633, 9439886, 3141576].

Plants have two forms of pyruvate dehydrogenase complex, one in the plastid and the other in the mitochondrion. The two complexes have distinct physiological roles. The plastid pyruvate dehydrogenase complex provides the main acetyl-CoA source for de novo fatty acid biosynthesis (fatty acid biosynthesis initiation I). The mitochondrial complex provides acetyl-CoA for the TCA cycle I (prokaryotic) cycle and NADH for oxidative phosphorylation. Both complexes are feedback inhibited by acetyl-CoA and NADH. However the two complexes differ in other aspects of enzyme characteristics. The mitochondrial complex but not the plastid one is regulated by phosphorylation. The plastid complex requires higher Mg2+ concentration and more alkaline pH for maximal enzyme activity [PMID 12631264].
